Possible Homo sapiens genes, matched automatically to the figure's text: ENG, VCAN, OLFM1

Caption: Classical pathway of glycogen metabolism in prokaryotes. Pgm converts glucose-6-phosphate into glucose-1-phosphate, which serves as a substrate for ADP-glucose synthesis catalyzed by glucose-1-phosphate adenylyltransferase (GlgCD) encoded by glgC and glgD genes. Then, GlgA catalyzes the transfer of glucosyl moieties from ADP-glucose to the elongating chain of linear α-1,4-glucan; GlgB subsequently cleaves off a portion of the glucan and attaches it to existing chains via α-1,6 linkages to form the glycogen structure. For glycogen degradation, GlgP sequentially releases glucose moieties from the non-reducing ends to form glucose-1-phosphate and α-1,6-branched dextrins. GlgX or Amy hydrolyzes the α-1,6 branches of the phosphorylase-limit dextrins (typically 3–5 glucosyl residues in length) leading to the release of maltodextrins. Glycogen biosynthetic steps are indicated in red arrows, whereas glycogen degradation pathway is indicated in dashed purple arrows.
Paper: Insights into glycogen metabolism in Lactobacillus acidophilus: impact on carbohydrate metabolism, stress tolerance and gut retention. Yong Jun Goh, et al. Microb Cell Fact. 2014;13:94. PMC4243779, F1
Pathway figure: Classical pathway of glycogen metabolism in prokaryotes
